Organism: Homo sapiens
EC: 3.2.2.6
Specific function: Within the IL18 receptor complex, responsible for the binding of the proinflammatory cytokine IL18, but not IL1A nor IL1B (PubMed:8626725, PubMed:14528293, PubMed:25261253, PubMed:25500532). Involved in IL18-mediated IFNG synthesis from T-helper 1 (Th1) cells (PubMed:10653850). Contributes to IL18-induced cytokine production, either independently of SLC12A3, or as a complex with SLC12A3 (By similarity).
Domains: TIR (PF01582)

## Pathways
Cytokine-cytokine receptor interaction (map04060); Inflammatory bowel disease (map05321); TNF signaling pathway (map04668); Viral protein interaction with cytokine and cytokine receptor (map04061)

## Gene Ontology
Biological process: immune response; positive regulation of NF-kappaB transcription factor activity; cellular response to cytokine stimulus; natural killer cell activation; positive regulation of interferon-gamma production; interleukin-18-mediated signaling pathway; negative regulation of cold-induced thermogenesis; positive regulation of NIK/NF-kappaB signaling; positive regulation of T-helper 1 cell cytokine production; T-helper 1 cell differentiation; inflammatory response; signal transduction
Cellular component: interleukin-18 receptor complex; plasma membrane
Molecular function: interleukin-18 receptor activity; interleukin-18 binding; NAD(P)+ nucleosidase activity; interleukin-1 receptor activity; signaling receptor activity; NAD+ nucleotidase, cyclic ADP-ribose generating

## References
PMID 14702039, PMID 15815621, PMID 15489334, PMID 8626725, PMID 9325300, PMID 10653850, PMID 10925275, PMID 11046021, PMID 25261253, PMID 25500532

Protein: Interleukin-18 receptor 1 (gene IL18R1, UniProt Q13478, HMDBP12400); also called IL-18R-1, IL-18R1, CD218 antigen-like family member A, CDw218a, IL1 receptor-related protein, Interleukin-18 receptor alpha, IL-1Rrp, IL1R-rp, IL-18R-alpha, IL-18Ralpha